References for The Mambalgin (Mambalgin) Family (TC 8.B.23)

Escoubas, P., C. Bernard, G. Lambeau, M. Lazdunski, and H. Darbon. (2003). Recombinant production and solution structure of PcTx1, the specific peptide inhibitor of ASIC1a proton-gated cation channels. Protein. Sci. 12: 1332-1343.
Escoubas, P., J.R. De Weille, A. Lecoq, S. Diochot, R. Waldmann, G. Champigny, D. Moinier, A. Ménez, and M. Lazdunski. (2000). Isolation of a tarantula toxin specific for a class of proton-gated Na+ channels. J. Biol. Chem. 275: 25116-25121.
Kuhn, P., A.M. Deacon, S. Comoso, G. Rajaseger, R.M. Kini, I. Usón, and P.R. Kolatkar. (2000). The atomic resolution structure of bucandin, a novel toxin isolated from the Malayan krait, determined by direct methods. Acta Crystallogr D Biol Crystallogr 56: 1401-1407.
Rivera-Torres, I.O., T.B. Jin, M. Cadene, B.T. Chait, and S.F. Poget. (2016). Discovery and characterisation of a novel toxin from Dendroaspis angusticeps, named Tx7335, that activates the potassium channel KcsA. Sci Rep 6: 23904.
Salinas, M., T. Besson, Q. Delettre, S. Diochot, S. Boulakirba, D. Douguet, and E. Lingueglia. (2014). Binding site and inhibitory mechanism of the mambalgin-2 pain-relieving peptide on acid-sensing ion channel 1a. J. Biol. Chem. 289: 13363-13373.
Schroeder, C.I., L.D. Rash, X. Vila-Farrés, K.J. Rosengren, M. Mobli, G.F. King, P.F. Alewood, D.J. Craik, and T. Durek. (2014). Chemical synthesis, 3D structure, and ASIC binding site of the toxin mambalgin-2. Angew Chem Int Ed Engl 53: 1017-1020.